IGHV3OR16-13 (Homo sapiens): relations recorded in Comparative Toxicogenomics Database

IGHV3OR16-13 is affected by 17beta-hydroxy-5alpha-androstan-3-one [PMID 29581250].